ADP-L-glycero-beta-D-manno-heptose biosynthesis in Coxiella burnetii (strain Dugway 5J108-111)

Class: Nucleotide-sugar biosynthesis

Sub-pathway: ADP-L-glycero-beta-D-manno-heptose from D-glycero-beta-D-manno-heptose 7-phosphate
Step 1 of 4: Bifunctional protein HldE, gene hldE (CBUD_0342), UniProt A9KDJ2, EC 2.7.1.167, 2.7.7.70
  D-glycero-beta-D-manno-heptose 7-phosphate + ATP = D-glycero-beta-D-manno-heptose 1,7-bisphosphate + ADP + H(+) [RHEA:27473]
  D-glycero-beta-D-manno-heptose 1-phosphate + ATP + H(+) = ADP-D-glycero-beta-D-manno-heptose + diphosphate [RHEA:27465]
  Function: Catalyzes the phosphorylation of D-glycero-D-manno-heptose 7-phosphate at the C-1 position to selectively form D-glycero-beta-D-manno-heptose-1,7-bisphosphate.
  Function: Catalyzes the ADP transfer from ATP to D-glycero-beta-D-manno-heptose 1-phosphate, yielding ADP-D-glycero-beta-D-manno-heptose.
  Evidence for the pathway: by sequence model
Step 3 of 4: Bifunctional protein HldE, gene hldE (CBUD_0342), UniProt A9KDJ2, EC 2.7.1.167, 2.7.7.70
  D-glycero-beta-D-manno-heptose 7-phosphate + ATP = D-glycero-beta-D-manno-heptose 1,7-bisphosphate + ADP + H(+) [RHEA:27473]
  D-glycero-beta-D-manno-heptose 1-phosphate + ATP + H(+) = ADP-D-glycero-beta-D-manno-heptose + diphosphate [RHEA:27465]
  Evidence for the pathway: by sequence model
